Pathway figure: Example of microRNAs involved in the differentiation of white, beige, and brown adipocytes
Paper: MicroRNAs in dysfunctional adipose tissue: cardiovascular implications. Basak Icli, et al. Cardiovasc Res. 2017 Jul;113(9):1024-1034. PMC5852642, F1
Text mining of the figure suggests these Homo sapiens genes: MIR146B, MIR155, MIR143, MIR34A, MIR200B, MIR30B, MIR378A, MIR455, MIR26A1, MIR26B

Caption: Example of microRNAs involved in the differentiation of white, beige, and brown adipocytes. These microRNAs are involved in regulating adipocyte differentiation through effects on their targets that control expression of metabolic genes, inflammation, or insulin resistance. Activation of brown and/or beige adipocytes may contribute to favorable effects on energy expenditure, insulin resistance, and potentially cardiovascular remodeling. Solid lines with arrows followed by (+) indicate positive regulation of the indicated adipocyte differentiation pathway. Dashed lines followed by (+) or ( ++) indicate that the adipocyte differentiation pathway may be favorably implicated in regulating cardiovascular disease.
